Pathway figure: Repurposing Terfenadine as a Novel Antigiardial Compound
Paper: Repurposing Terfenadine as a Novel Antigiardial Compound. Daniel Osmar Suárez-Rico, et al. Pharmaceuticals (Basel). 2023 Sep;16(9):1332. PMC10535608, AF2
Automatic matches of the figure's words to Homo sapiens gene names (unchecked): PIK3CA, PIK3CB, PIK3CD, PIK3CG, PIK3R3, PIK3R4, PIK3R5, PIK3R6, PIK3R1, PIK3R2, PRKAA1, PRKAA2, PRKAB1, PRKAB2, PRKAG1, PRKAG2, PRKAG3, ULK1, MTOR, MAP1LC3A

Caption: Putative mechanism of action of terfenadine: induction of autophagy. Terfenadine is thought to induce autophagy by inhibiting cell membrane potassium channels, causing an intracellular potassium buildup and ionic stress. This stress, along with other cellular signals, inhibits the mTOR pathway, which typically suppresses autophagy. In response, the ULK1 complex is activated, initiating phagophore formation, the initial step in autophagosome creation. During this process, autophagic proteins like LC3 (microtubule-associated protein 1 light chain 3) and Atg12 are added to the phagophore membrane. Completed phagophores merge with lysosomes, forming autophagolysosomes where cellular contents are degraded and recycled, ultimately inducing autophagy. This represents a putative mechanism by which terfenadine triggers autophagy by affecting potassium channels and initiating a series of intracellular events.
